Canto-Encalada2022-FBA of simultaneous degradation of ammonia and pollutants (BioModels BIOMD0000001061): Tetracycline biosynthesis
Organism: Nitrosomonas europaea
1 reaction and 4 genes.
The model assigns no subsystems; reactions are grouped by the KEGG pathway of their KEGG reaction, so a group may be only a fragment of its pathway.

1. Acetyl-CoA carboxylase, EC 6.4.1.2
   Bicarbonate + Acetyl-CoA + ATP => ADP + H+ + Malonyl CoA + Phosphate  (cytosol)
   Genes: ALW85_RS03420 and ALW85_RS03415 and ALW85_RS05325 and ALW85_RS03630

Genes: ALW85_RS03420, ALW85_RS03415, ALW85_RS05325, ALW85_RS03630